Glycolysis / Gluconeogenesis in Clostridioides difficile 630
Subsystem of Larocque2014 - Metabolic reconstruction of Clostridium difficile pathogenic strain 630 (iMLTC806cdf) (BioModels MODEL1409240004), a genome-scale metabolic model of Clostridioides difficile 630. It holds 26 reactions.

reaction | equation | compartment | EC | gene rule | PMID
ATP:oxaloacetate carboxylyase | ATP + oxaloacetate -> phosphoenolpyruvate + ADP + CO2 | cytosol | 4.1.1.49 | - | -
phosphopyruvate hydratase | phosphoenolpyruvate + H2O <-> 2-phospho-D-glycerate | cytosol | 4.2.1.11 | - | -
phosphoglycerate mutase | 2-phospho-D-glycerate <-> 3-phospho-D-glycerate | cytosol | 5.4.2.1 | - | -
D-glyceraldehyde 3-phosphate:NADP+ oxidoreductase | H2O + NADP+ + D-glyceraldehyde-3-phosphate <-> H+ + NADPH + 3-phospho-D-glycerate | cytosol | 1.2.1.9 | - | -
phosphoglycerate kinase | ATP + 3-phospho-D-glycerate <-> ADP + 1,3-bisphospho-D-glycerate | cytosol | 2.7.2.3 | - | -
glyceraldehyde-3-phosphate dehydrogenase (phosphorylating) NADP | H+ + NADPH + 1,3-bisphospho-D-glycerate <-> phosphate + NADP+ + D-glyceraldehyde-3-phosphate | cytosol | 1.2.1.13 | - | -
glyceraldehyde-3-phosphate dehydrogenase (phosphorylating) | NADH + H+ + 1,3-bisphospho-D-glycerate <-> phosphate + NAD+ + D-glyceraldehyde-3-phosphate | cytosol | 1.2.1.12 | - | -
triose-phosphate isomerase | D-glyceraldehyde-3-phosphate <-> dihydroxyacetone phosphate | cytosol | 5.3.1.1 | - | -
ATP:pyruvate 2-O-phosphotransferase | phosphoenolpyruvate + ADP <-> pyruvate + ATP | cytosol | 2.7.1.40 | - | -
pyruvate:ferredoxin oxidoreductase | pyruvate + CoA + 2 oxidized ferredoxin <-> acetyl-CoA + CO2 + 2 H+ + 2 reduced ferredoxin | cytosol | 1.2.7.1 | - | -
L-lactate dehydrogenase | pyruvate + NADH + H+ -> NAD+ + (S)-lactate | cytosol | 1.1.1.27 | - | -
dihydrolipoamide dehydrogenase | NAD+ + H-Gcv-protein-(dihydrolipoyl)lysine -> NADH + H+ + H-Gcv-protein-(lipoyl)lysine | cytosol | 1.8.1.4 | - | -
ATP:alpha-D-glucose 6-phosphotransferase | ATP + alpha-D-glucose -> ADP + alpha-D-glucose 6-phosphate | cytosol | 2.7.1.2 | - | -
alpha-D-glucose 6-phosphate ketol-isomerase | alpha-D-glucose 6-phosphate <-> D-fructose-6-phosphate | cytosol | 5.3.1.9 | - | -
beta-D-glucose 6-phosphate ketol-isomerase | D-fructose-6-phosphate <-> beta-D-glucose-6-phosphate | cytosol | 5.3.1.9 | - | -
glucose-6-phosphate 1-epimerase | beta-D-glucose-6-phosphate <-> alpha-D-glucose 6-phosphate | cytosol | 5.1.3.15 | - | -
phosphoglucomutase | alpha-D-glucose 6-phosphate <-> alpha-D-glucose 1-phosphate | cytosol | 5.4.2.2 | - | -
D-glucose 1-phosphate phosphohydrolase | H2O + alpha-D-glucose 1-phosphate -> phosphate + beta-D-glucose | cytosol | 3.1.3.10 | - | -
ATP:beta-D-glucose 6-phosphotransferase | ATP + beta-D-glucose -> ADP + beta-D-glucose-6-phosphate | cytosol | 2.7.1.2 | - | -
D-glucose 1-epimerase | alpha-D-glucose <-> beta-D-glucose | cytosol | 5.1.3.3 | - | -
D-glucose aldose-ketose-isomerase | beta-D-glucose <-> D-fructose | cytosol | 5.3.1.5 | - | -
ethanol dehydrogenase | NAD+ + ethanol <-> NADH + H+ + acetaldehyde | cytosol | 1.1.1.1 | - | -
acetaldehyde:NAD+ oxidoreductase (acetate forming) | H2O + NAD+ + acetaldehyde -> NADH + H+ + acetate | cytosol | 1.2.1.3 | - | -
acetate:CoA ligase (AMP-forming) | CoA + ATP + acetate -> acetyl-CoA + diphosphate + AMP | cytosol | 6.2.1.1 | - | -
AMP:fructose-1,6-bisphosphate phosphotransferase | AMP + fructose-1,6-bisphosphate -> ADP + D-fructose-6-phosphate | cytosol | 2.7.1.146 | - | -
gluconolactonase | H2O + D-glucono-1,5-lactone -> D-gluconate | cytosol | 3.1.1.17 | - | -